COX8A mutation
KEGG variant 1351v1, Homo sapiens
Type: Loss of function
Gene: COX8A  cytochrome c oxidase subunit 8A, mitochondrial

## Variations
- mutations; OmimVar: 123870

## Networks
- Thermogenesis (nt06529)

## Diseases
- Cytochrome c oxidase (COX) deficiency (H01368)

## References
- Hallmann K et al. Loss of the smallest subunit of cytochrome c oxidase, COX8A, causes Leigh-like syndrome and epilepsy. Brain 139:338-45 (2016) PMID:26685157
